Organism: Homo sapiens
Category: Metabolic

Proteins
Protein transport protein Sec16A (SEC16A, O15027); Bile salt export pump (ABCB11, O95342); Cytochrome P450 3A4 (CYP3A4, P08684); Cytochrome P450 3A5 (CYP3A5, P20815)

Compounds and other labels in the diagram
Amlodipine; Pyridine

Summary
Amlodipine is heavily (approximately 90%) converted to inactive metabolites via hepatic breakdown with 10% of the parent compound and 60% of the metabolites found excreted in the urine. Ex vivo studies have shown that about 93% of the circulating drug is bound to plasma proteins in hypertensive patients Label. Characteristics that add to amlodipine's unique pharmacologic profile include nearly complete absorption, late-peak plasma concentrations, high bioavailability, and slow hepatic breakdown. (DrugBank)

References
PMID 29126136, PMID 21942630

Pathway: Amlodipine metabolic pathway (PW124464)